Category: 2.1.1.43 Histone methyltransferases (HMTs)
Organism: Homo sapiens
Source: scConnect, family

Members (25):
- ASH1L, DOT1L, EHMT1, EHMT2, EZH1, EZH2, KMT2A, KMT2B, KMT2C, KMT2D, KMT2E, KMT5A, KMT5B, KMT5C, NSD1, PRDM2, SETD1A, SETD1B, SETD2, SETD7, SETDB1, SETDB2, SMYD2, SUV39H1, SUV39H2